T-box(Val) regulon
Lactobacillus sakei subsp. sakei 23K, RegPrecise 3

Biological process: Amino acid metabolism
Effector: Val-tRNA
Regulator family: RF00230
Regulog: T-box(Val) - Lactobacillaceae
Regulator type: RNA regulatory element
Size: 1 genes in 1 operons
Method: comparative genomics reconstruction; positions are relative to the first gene's start codon

Regulated operons:
- valS. Element: ACAACGCGTTGAACA... at -272 (score 101.5). Genes: valS (LSA0849): Valyl-tRNA synthetase (EC 6.1.1.9).
